# STX18
Organism: Homo sapiens
Identifier: Q9P2W9
Protein name: Syntaxin-18

Regulation collected from pathway and interaction resources:
AR (Androgen receptor) regulates transcription of STX18 [HTRIdb; PMID 20610535]
FOXP3 (Forkhead box protein P3) regulates transcription of STX18 [HTRIdb; PMID 20554955]
Binding partners, no direction known: BNIP1 [HINT, HPRD; PMID 19369418, 33961781, 35271311, 15272311]; SEC22B [HINT, IntAct; PMID 19369418, 33961781, 35271311]; USE1 [HINT, IntAct; PMID 19369418, 33961781, 35271311]

Intercellular roles and location: intracellular, transmembrane, transmembrane predicted